2-Hydroxy-4-hydroxymethylbenzalpyruvate (cpd09810) in ModelSEED biochemistry

formula C11H9O5, charge -1, mass 221.0; SMILES O=C([O-])C(=O)/C=C/c1ccc(CO)cc1O; InChIKey OQOCDFNWSBHKBA-ONEGZZNKSA-M

KEGG C14107

Consumed in:
- 2-Hydroxy-4-hydroxymethylbenzalpyruvate => 2-Hydroxy-7-hydroxymethylchromene-2-carboxylate (rxn04742, EC 5.3.99.-)
- H2O + 2-Hydroxy-4-hydroxymethylbenzalpyruvate <=> Pyruvate + 4-Hydroxymethylsalicylaldehyde (rxn04743, EC 4.2.1.-)